Pathway figure: Mitophagy links oxidative stress conditions and neurodegenerative diseases
Paper: Mitophagy links oxidative stress conditions and neurodegenerative diseases. Ulfuara Shefa, et al. Neural Regen Res. 2019 May;14(5):749-756. PMC6375051, F2
Text mining of the figure suggests these Homo sapiens genes: PINK1, TRAP1, VDAC1
Text mining of the figure suggests these Mus musculus genes: Pink1, Trap1, Vdac1

Caption: Protective roles of mitophagy.Reactive oxygen species such as reactive oxygen species (ROS) and reactive nitrogen species (RNS) acts as a signaling mechanism to induce autophagy or mitophagy which has a role in bioenergetic pathway and protective roles in cell survival. On the other hand, an increase in mitochondrial fusion protects mitochondria through mitophagy. The PTEN-induced putative kinase protein 1 (PINK1) of mitochondria is destabilized by presenilin rhomboid like (PARL) and cytosolic E3 ubiquitin ligase PARKIN (PARKIN) ubiquitinates mitofusion (Mfn), voltage dependent protein channel 1 (VDAC1) etc. that results in elevated mitophagy. PINK1 with different proteins such as mitochondrial RhoGTase (MIRO), tumor necrosis factor receptor associated protein 1 (TRAP1), PARKIN combined with Mfn and voltage dependent anion channel 1 (VDAC1) has different inhibitory roles such as mitochondrial trafficking and mitochondrial remodeling. Clearance of damaged mitochondria by mitophagy enhances mitochondrial biogenesis and increases the rate of cell survival.
